Reaction: CO2 + 3-Ketopimeloyl-[acp] methyl ester + ACP = Glutaryl-[acp] methyl ester + Malonyl-acyl-carrierprotein-
Not balanced or not checked.
Compounds:
- CO2 (MNXM13; chebi:16526), CO2, charge 0, SMILES O=C=O
- 3-Ketopimeloyl-[acp] methyl ester (MNXM725937; keggC:C20376), C8H11O4S*, charge 0, SMILES [*]SC(=O)CC(=O)CCCC(=O)OC
- ACP (MNXM740696; seedM:cpd11493)
- Glutaryl-[acp] methyl ester (MNXM727158; keggC:C20375), C6H9O3S*, charge 0, SMILES [*]SC(=O)CCCC(=O)OC
- Malonyl-acyl-carrierprotein- (MNXM731940; seedM:cpd11492)

The same reaction in each source database:
- ModelSEED: Malonyl-acyl-carrierprotein- + Glutaryl-[acp] methyl ester = CO2 + ACP + 3-Ketopimeloyl-[acp] methyl ester

Names: glutaryl-[acp]-methyl-ester:malonyl-[acyl-carrier protein] C-acyltransferase (decarboxylating)

Source identifiers: ModelSEED rxn40018
MetaNetX MNXR183289
